MNXR195820: R05256

Reaction: 6-Oxo-2-hydroxy-7-(4'-chlorophenyl)-3,8,8-trichloroocta-2E,4E,7E- trienoate + H(+) = 1,1-dichloro-2-(4-chloro-2,3-dihydroxyphenyl)-2-(4-chlorophenyl)ethylene + O2
Mass and charge balanced.
Compounds:
- 6-Oxo-2-hydroxy-7-(4'-chlorophenyl)-3,8,8-trichloroocta-2E,4E,7E- trienoate (MNXM1369029; seedM:cpd04049), C14H7Cl4O4, charge -1, SMILES O=C([O-])C(=O)C(Cl)=CCC(=O)C(C1=CC=C(Cl)C=C1)=C(Cl)Cl
- H(+) (MNXM1; mnx:PROTON), H, charge 1, SMILES [H+]
- 1,1-dichloro-2-(4-chloro-2,3-dihydroxyphenyl)-2-(4-chlorophenyl)ethylene (MNXM6569; chebi:28959), C14H8Cl4O2, charge 0, SMILES OC1=C(O)C(C(C2=CC=C(Cl)C=C2)=C(Cl)Cl)=CC=C1Cl
- O2 (MNXM735438; chebi:15379), O2, charge 0, SMILES O=O
EC numbers: 1.13.11.-

The same reaction in each source database:
- ModelSEED rxn03569 (R05256): O2 + 1,1-Dichloro-2-(dihydroxy-4'-chlorophenyl)-2-(4'- chlorophenyl)ethylene = H+ + 6-Oxo-2-hydroxy-7-(4'-chlorophenyl)-3,8,8-trichloroocta-2E,4E,7E- trienoate
